MNXR204205: reaction in the MetaNetX namespace

Reaction: PMF (MNXM01) [side 1] + AM1c-glucuronide (cyclosporine) (MNXM744612) [side 1] = PMF (MNXM01) [side 2] + AM1c-glucuronide (cyclosporine) (MNXM744612) [side 2]
Mass and charge balanced. Transport between compartments.
Compounds:
- PMF (MNXM01; mnx:PMF), H, charge 1, SMILES [H+]
- AM1c-glucuronide (cyclosporine) (MNXM744612; biggM:am1cglc), C68H119N11O19, charge 0, SMILES CCC1NC(=O)C(C2OC(CCOC3OC(C(=O)O)C(O)C(O)C3O)CC2C)N(C)C(=O)C(C(C)C)N(C)C(=O)C(CC(C)C)N(C)C(=O)C(CC(C)C)N(C)C(=O)C(C)NC(=O)C(C)NC(=O)C(CC(C)C)N(C)C(=O)C(C(C)C)NC(=O)C(CC(C)C)N(C)C(=O)CN(C)C1=O

The same reaction in each source database:
- VMH AM1CGLCt2: h [extracellular] + AM1c-glucuronide (cyclosporine) [extracellular] => h [cytosol] + AM1c-glucuronide (cyclosporine) [cytosol]
- VMH AM1CGLCt2pp: h [periplasm] + AM1c-glucuronide (cyclosporine) [periplasm] => h [cytosol] + AM1c-glucuronide (cyclosporine) [cytosol]
